ubiquinol(9) (cpd25914) in ModelSEED biochemistry

formula C54H84O4, charge 0, mass 796.0; SMILES COc1c(O)c(C)c(C/C=C(\C)CC/C=C(\C)CC/C=C(\C)CC/C=C(\C)CC/C=C(\C)CC/C=C(\C)CC/C=C(\C)CC/C=C(\C)CCC=C(C)C)c(O)c1OC; InChIKey NPCOQXAVBJJZBQ-WJNLUYJISA-N

Synonyms: 2,3-dimethoxy-5-methyl-6-[(2E,6E,10E,14E,18E,22E,26E,30E)-3,7,11,15,19,23,27,31,35-nonamethylhexatriaconta-2,6,10,14,18,22,26,30,34-nonaen-1-yl]benzene-1,4-diol; ubiquinol-9

MetaCyc CPD-9957; ChEBI 84424

Formed in:
- S-Adenosyl-L-methionine + 3-demethylubiquinol-9 <=> S-Adenosyl-homocysteine + H+ + ubiquinol(9) (rxn17428, EC 2.1.1.64)
- Quinate + Ubiquinone-9 => 5-Dehydroquinate + ubiquinol(9) (rxn35597, EC 1.1.5.8)
- H+ + Ubiquinone-9 + Reduced nicotinamide riboside => N-Ribosylnicotinamide + ubiquinol(9) (rxn35613, EC 1.10.99.2)
- H2O + Phenylacetyl-CoA + 2 Ubiquinone-9 => Phenylglyoxylyl-CoA + 2 ubiquinol(9) (rxn35640, EC 1.17.5.1)
- 2 H2S2O3 + Ubiquinone-9 <=> Tetrathionate + ubiquinol(9) (rxn35656, EC 1.8.5.2)
- H2O + D-Alanine + Ubiquinone-9 => NH3 + Pyruvate + ubiquinol(9) (rxn36674, EC 1.4.5.-)
- S-Dihydroorotate + Ubiquinone-9 => Orotate + ubiquinol(9) (rxn36698, EC 1.3.5.2)
- D-Lactate + Ubiquinone-9 => Pyruvate + ubiquinol(9) (rxn36707, EC 1.1.-.-)
- beta-D-Glucose + Ubiquinone-9 => Gluconolactone + ubiquinol(9) (rxn36727, EC 1.1.5.2)
- L-Malate + Ubiquinone-9 => Oxaloacetate + ubiquinol(9) (rxn36761, EC 1.1.5.4)
- NADH + H+ + Ubiquinone-9 => NAD + ubiquinol(9) (rxn36772, EC 1.6.5.2, 1.6.5.3)
- NADPH + H+ + Ubiquinone-9 => NADP + ubiquinol(9) (rxn36840, EC 1.6.5.2)
- Ethanol + Ubiquinone-9 => Acetaldehyde + ubiquinol(9) (rxn37035, EC 1.1.5.5)
- D-Proline + Ubiquinone-9 => H+ + 1-Pyrroline-2-carboxylate + ubiquinol(9) (rxn37042, EC 1.4.5.-)
- Formate + H+ + Ubiquinone-9 => CO2 + ubiquinol(9) (rxn37051, EC 1.1.5.6)
- Ubiquinone-9 + 9,9'-Di-cis-zeta-carotene => 7,9,9'-tricis-Neurosporene + ubiquinol(9) (rxn37056)
- Ubiquinone-9 + 7,9,9'-tricis-Neurosporene => 7,9,7',9'-Tetra-cis-lycopene + ubiquinol(9) (rxn37061)
- H2O + Pyruvate + Ubiquinone-9 => CO2 + Acetate + ubiquinol(9) (rxn37076, EC 1.2.5.1)
- H2O + Ubiquinone-9 + Caffeine => 1,3,7-Trimethyluric acid + ubiquinol(9) (rxn37083, EC 1.17.5.2)
- 2 Ubiquinone-9 + 9,9'-Di-cis-zeta-carotene => 7,9,7',9'-Tetra-cis-lycopene + 2 ubiquinol(9) (rxn37131, EC 1.3.5.6)
- Glycerol-3-phosphate + Ubiquinone-9 => Glycerone-phosphate + ubiquinol(9) (rxn37440, EC 1.1.5.3)
- Shikimate + Ubiquinone-9 => 3-Dehydroshikimate + ubiquinol(9) (rxn37552, EC 1.1.5.8)
- Succinate + Ubiquinone-9 => Fumarate + ubiquinol(9) (rxn37562, EC 1.3.5.1)
- NADH [inside] + H+ [inside] + Na+ [inside] + Ubiquinone-9 [inside] => NAD [inside] + Na+ [outside] + ubiquinol(9) [inside] (rxn37570, EC 1.6.5.8)
- L-Lactate + Ubiquinone-9 => Pyruvate + ubiquinol(9) (rxn38893)
- 2 H+ + Ubiquinone-9 => ubiquinol(9) (rxn38984)
- 2 NADH + Ubiquinone-9 => 2 NAD + ubiquinol(9) (rxn39007, EC 1.6.99.5)
- ubiquinol(9) [inside] <=> ubiquinol(9) [outside] (rxn39254)
Consumed in:
- Acceptor + ubiquinol(9) <=> Ubiquinone-9 + Donor-H2 (rxn25513)
- H+ + Nitrate + ubiquinol(9) <=> H2O + Nitrite + Ubiquinone-9 (rxn37046, EC 1.7.5.1, 1.7.99.4)
- O2 + Methane + ubiquinol(9) => H2O + Methanol + Ubiquinone-9 (rxn37118, EC 1.14.18.3)
- O2 + 2 ubiquinol(9) => 2 H2O + 2 Ubiquinone-9 (rxn37155, EC 1.10.3.11)
- O2 [inside] + 4 H+ [inside] + 2 ubiquinol(9) [inside] => 2 H2O [inside] + 4 H+ [outside] + 2 Ubiquinone-9 [inside] (rxn37452, EC 1.10.3.-)
- ubiquinol(9) + 2 Cytochromes-C-Oxidized <=> 2 H+ + Ubiquinone-9 + 2 Cytochromes-C-Reduced (rxn37579, EC 1.10.2.2)
- ubiquinol(9) + Oxidized-Ferroproteins <=> 2 H+ + Ubiquinone-9 + Reduced-Ferroproteins (rxn37629, EC 1.-.-.-)